Curated chemical-gene interactions, Comparative Toxicogenomics Database
Organism: Gallus gallus

The compound results in increased expression of mRNA:
- ARL4C, AVBD8, BATF3, CLDN3, CRYGN, CYP2C18, CYP2C9, EGR1, ENPEP, GDPD5, GLUL, GPX3, GSTA3, LAD1, LSS, PMM2, PTP4A3, RPLP1, SDSL, SEC24D, SELENON, SGK1, SPINK5, SPP1, TSKU, WNT4, ZYX (PMID 24407104)
- ACSL5, CYP7A1, DIO1, HMGCR, HSPA2, IL16, MCL1, MT4, NCOA3, SLCO1A2, TXN, VTG2 (PMID 24273086)
- ALAS1, CYP3A5, HSD3B1, LBFABP, PDK4, SCD, SULT1B1 (PMID 25242413)
- CYP2C23A, CYP3A7, UGT1A9 (PMID 22268003)

The compound results in decreased expression of mRNA:
- ABI3BP, ATP2B2, AVBD6, AVBD7, CADM3, CAMP, CATH1, CD36, DECR1, DEFB4A, FAM234A, FN3K, GFRA1, LECT2, MELTF, MYLIP, OIT3, PID1, SEC14L1, SLC40A1, STEAP4, TESC (PMID 24407104)
- ALAS1, BATF3, CASP1, CYP1A1, DIO1, HSD3B1, HSP90AB1, IL16, LBFABP, MT4, SCD (PMID 25242413)
- FABP1, IGF1, THRSP (PMID 22268003)
- HSD3B2 (PMID 24273086)

The compound metabolite results in increased expression of mRNA:
- CYP1A1 (PMID 25242413)

The compound affects the expression of mRNA:
- PDK4 (PMID 25242413)

Interactions in context:
- APOE protein affects the susceptibility to the compound (PMID 24407104)
- the compound binds to and results in increased activity of ESR1 protein (PMID 33049310)
- HNF4A protein affects the susceptibility to the compound (PMID 24407104)
- PPARA protein affects the susceptibility to the compound (PMID 24407104)

Effects on cell and tissue processes:
- the compound affects bile acid metabolic process, in Chick Embryo, Blood (PMID 24407104)
- the compound results in decreased cell population proliferation, in Embryonic Structures, Hepatocytes, Cells, Cultured (PMID 24273086)
- the compound affects cholesterol homeostasis, in Chick Embryo, Plasma (PMID 24407104)
- the compound affects gallbladder development, in Embryo, Nonmammalian, Gallbladder (PMID 25242413)
- the compound results in decreased hatching, in Embryo, Nonmammalian (PMID 26277804)
- the compound affects immune response, in Chick Embryo, Liver (PMID 24407104)
- the compound results in increased negative regulation of ATP biosynthetic process, in Chick Embryo, Hepatocytes, Cells, Cultured (PMID 30652482)
- the compound results in increased positive regulation of cell death, in Embryo, Nonmammalian, Hepatocytes, Cells, Cultured (PMID 30133003)
- the compound affects steroid metabolic process, in Chick Embryo, Liver (PMID 24407104)

Compound: tris(1,3-dichloro-2-propyl)phosphate (MeSH C016805)
